Category: Gasdermins
Organism: Homo sapiens
Source: HGNC, mainclass

Members (6):
1. GSDMA, GSDMB, GSDMC, GSDMD, GSDME, PJVK